Biosynthesis pathway of neurotransmitters in insects
De novo assembly and characterization of central nervous system transcriptome reveals neurotransmitter signaling systems in the rice striped stem borer, Chilo suppressalis. Gang Xu, et al. BMC Genomics. 2015;16(1):525. PMC4501067, F9

The biosynthesis pathway of neurotransmitters in insects. a The biosynthesis pathway of dopamine. b The biosynthesis pathway of tyramine and octopamine. c The biosynthesis pathway of serotonin. (d) The biosynthesis pathway of histamine. e The biosynthesis pathway of acetylcholine. f The biosynthesis pathway of glutamate. g The biosynthesis pathway of GABA

Possible Homo sapiens genes, matched automatically to the figure's text: TH, TRH, HDC, DDC, AANAT, GLS, CHAT, ACHE
